# Swietenidin B
KEGG compound C10741

## Properties
* Formula: C11H11NO3
* Exact mass: 205.0739
* Mol weight: 205.21

## Classification
* Phytochemical compounds > Alkaloids > Alkaloids derived from tryptophan and anthranilic acid > Quinoline alkaloids

## Cross-references
* CAS: 2721-56-4
* PubChem: 12924
* KNApSAcK: C00002199
* NIKKAJI: J40.342C
